Ipratropium
Homo sapiens, Comparative Toxicogenomics Database, MeSH D009241

Interactions in context:
- Ipratropium inhibits the reaction [SLC22A1 protein results in increased uptake of 1-Methyl-4-phenylpyridinium] (PMID 21641380)
- Ipratropium inhibits the reaction [SLC22A2 protein results in increased uptake of 4-(4-dimethylaminostyryl)-1-methylpyridinium] (PMID 21599003)
- Ipratropium inhibits the reaction [SLC22A3 protein results in increased uptake of 1-Methyl-4-phenylpyridinium] (PMID 21641380)
- Ipratropium inhibits the reaction [SLC22A4 protein results in increased uptake of Tetraethylammonium] (PMID 21641380)
- Ipratropium inhibits the reaction [SLC22A5 protein results in increased uptake of Carnitine] (PMID 21641380)

Effects on cell and tissue processes:
- Ipratropium results in increased regulation of heart rate, in Heart (PMID 6239562)
- Ipratropium results in increased response to bronchodilator, in Lung (PMID 2936370)
